MNXR184459: pyruvate, phosphate dikinase

Reaction: diphosphate (MNXM11) + AMP (MNXM728294) = pyruvate (MNXM23) + ATP (MNXM3) + phosphate (MNXM9)
Not balanced or not checked.
Compounds:
- diphosphate (MNXM11; chebi:33019), HO7P2, charge -3, SMILES [H]OP(=O)([O-])OP(=O)([O-])[O-]
- AMP (MNXM728294; chebi:456215), C10H12N5O7P, charge -2, SMILES NC1=NC=NC2=C1N=CN2[C@@H]1O[C@H](COP(=O)([O-])[O-])[C@@H](O)[C@H]1O
- pyruvate (MNXM23; chebi:15361), C3H3O3, charge -1, SMILES CC(=O)C(=O)[O-]
- ATP (MNXM3; chebi:30616), C10H12N5O13P3, charge -4, SMILES NC1=NC=NC2=C1N=CN2[C@@H]1O[C@H](COP(=O)([O-])OP(=O)([O-])OP(=O)([O-])[O-])[C@@H](O)[C@H]1O
- phosphate (MNXM9; chebi:43474), HO4P, charge -2, SMILES [H]OP(=O)([O-])[O-]
EC numbers: 2.7.9.1 (pyruvate, phosphate dikinase)

The same reaction in each source database:
- ModelSEED rxn42170: ATP + Phosphate + Pyruvate = PPi + AMP + H+
